L-serine biosynthesis in Pseudomonas syringae pv. tomato (strain ATCC BAA-871 / DC3000)

Class: Amino-acid biosynthesis

Sub-pathway: L-serine from 3-phospho-D-glycerate
Step 2 of 3: Phosphoserine aminotransferase, gene serC (PSPTO_1746), UniProt Q885T5, EC 2.6.1.52
  O-phospho-L-serine + 2-oxoglutarate = 3-phosphooxypyruvate + L-glutamate [RHEA:14329]
  4-(phosphooxy)-L-threonine + 2-oxoglutarate = (R)-3-hydroxy-2-oxo-4-phosphooxybutanoate + L-glutamate [RHEA:16573]
  Cofactors: pyridoxal 5'-phosphate
  Location: Cytoplasm
  Evidence for the pathway: by sequence model
Step 3 of 3: Phosphoserine phosphatase, gene PSPTO_2281, UniProt Q883R9, EC 3.1.3.3
  O-phospho-L-serine + H2O = L-serine + phosphate [RHEA:21208] PMID:25848029
  O-phospho-D-serine + H2O = D-serine + phosphate [RHEA:24873] PMID:25848029
  Cofactors: Mg(2+)
  Function: Phosphoserine phosphatase that mediates dephosphorylation of phosphoserine in the serine biosynthesis pathway. Also able to dephosphorylate phospho-threonine (PubMed:25848029).
  Evidence for the pathway: curator inference
